Organism: Homo sapiens

Receptors in cell-cell communication lists:
ADRA1A (Alpha-1A adrenergic receptor): listed by MetaLinksDB; metabolite pred_bind; score 835; metabolite binding; metabolite inhibition
ADRA1B (Alpha-1B adrenergic receptor): listed by MetaLinksDB; metabolite pred_bind; score 842; metabolite binding; metabolite inhibition
DRD2 (Dopamine receptor D2): listed by MetaLinksDB; metabolite binding; score 800; metabolite inhibition
HTR1A (5-hydroxytryptamine receptor 1A): listed by MetaLinksDB; metabolite binding; score 800; metabolite inhibition

Ligand: Acepromazine